FMN biosynthesis in Meyerozyma guilliermondii (strain ATCC 6260 / CBS 566 / DSM 6381 / JCM 1539 / NBRC 10279 / NRRL Y-324) (Yeast) (Candida guilliermondii)

Class: Cofactor biosynthesis

Sub-pathway: FMN from riboflavin (ATP route)
Step 1 of 1: Riboflavin kinase, gene FMN1, UniProt A5DAH9, EC 2.7.1.26
  riboflavin + ATP = FMN + ADP + H(+) [RHEA:14357]
  Cofactors: Zn(2+), Mg(2+)
  Function: Catalyzes the phosphorylation of riboflavin (vitamin B2) to form flavin mononucleotide (FMN) coenzyme.
